# N-formimino-L-glutamate iminohydrolase
KEGG reaction R02286

[Equation]
N-Formimino-L-glutamate + H2O <=> N-Formyl-L-glutamate + Ammonia

[Compounds]
  H2O (C00001, H2O)
  Ammonia (C00014, NH3)
  N-Formimino-L-glutamate (C00439, C6H10N2O4)
  N-Formyl-L-glutamate (C01045, C6H9NO5)

[Substrate-product pairs]
  N-Formimino-L-glutamate / N-Formyl-L-glutamate (RC00682)

[Pathways]
  Histidine metabolism (map00340)
  Metabolic pathways (map01100)

[Modules]
  Histidine degradation, histidine => N-formiminoglutamate => glutamate (M00045)

[Enzymes]
  formimidoylglutamate deiminase (EC 3.5.3.13)

[Orthologs]
  formimidoylglutamate deiminase (hutF, K05603)

[Cross-references]
  RHEA: 22835
